MNXR160380: Formation of 2-Stearoylglycerophosphocholine by Phospholipase A2

Reaction: phosphatidylcholine(1+) + H2O = R total 2 position + 2-Stearoylglycerophosphocholine
Not balanced or not checked.

The same reaction in each source database:
- BiGG PCHOL2STE_HSPLA2 (Formation of 2-Stearoylglycerophosphocholine by Phospholipase A2): H+ + R total 2 position + 2-Stearoylglycerophosphocholine = H2O H2O + Phosphatidylcholine (homo sapiens)
